Reactions recorded in HMDB (Homo sapiens)

5,7-dihydroxy-8-[2-methoxy-5-(5,6,7-trihydroxy-4-oxo-4H-chromen-2-yl)phenyl]-2-phenyl-4H-chromen-4-one = 6-({2-[3-(5,7-dihydroxy-4-oxo-2-phenyl-4H-chromen-8-yl)-4-methoxyphenyl]-5,6-dihydroxy-4-oxo-4H-chromen-7-yl}oxy)-3,4,5-trihydroxyoxane-2-carboxylic acid
5,7-dihydroxy-8-[2-methoxy-5-(5,6,7-trihydroxy-4-oxo-4H-chromen-2-yl)phenyl]-2-phenyl-4H-chromen-4-one = 6-({2-[3-(5,7-dihydroxy-4-oxo-2-phenyl-4H-chromen-8-yl)-4-methoxyphenyl]-6,7-dihydroxy-4-oxo-4H-chromen-5-yl}oxy)-3,4,5-trihydroxyoxane-2-carboxylic acid
8-[5-(5,7-dihydroxy-4-oxo-4H-chromen-2-yl)-2-methoxyphenyl]-5,7-dihydroxy-2-(3-hydroxyphenyl)-4H-chromen-4-one = 6-(3-{8-[5-(5,7-dihydroxy-4-oxo-4H-chromen-2-yl)-2-methoxyphenyl]-5,7-dihydroxy-4-oxo-4H-chromen-2-yl}phenoxy)-3,4,5-trihydroxyoxane-2-carboxylic acid
8-[5-(5,7-dihydroxy-4-oxo-4H-chromen-2-yl)-2-methoxyphenyl]-5,7-dihydroxy-2-(3-hydroxyphenyl)-4H-chromen-4-one = 6-({8-[5-(5,7-dihydroxy-4-oxo-4H-chromen-2-yl)-2-methoxyphenyl]-5-hydroxy-2-(3-hydroxyphenyl)-4-oxo-4H-chromen-7-yl}oxy)-3,4,5-trihydroxyoxane-2-carboxylic acid
8-[5-(5,7-dihydroxy-4-oxo-4H-chromen-2-yl)-2-methoxyphenyl]-5,7-dihydroxy-2-(3-hydroxyphenyl)-4H-chromen-4-one = 6-({8-[5-(5,7-dihydroxy-4-oxo-4H-chromen-2-yl)-2-methoxyphenyl]-7-hydroxy-2-(3-hydroxyphenyl)-4-oxo-4H-chromen-5-yl}oxy)-3,4,5-trihydroxyoxane-2-carboxylic acid
8-[5-(5,7-dihydroxy-4-oxo-4H-chromen-2-yl)-2-methoxyphenyl]-5,7-dihydroxy-2-(3-hydroxyphenyl)-4H-chromen-4-one = 6-[(2-{3-[5,7-dihydroxy-2-(3-hydroxyphenyl)-4-oxo-4H-chromen-8-yl]-4-methoxyphenyl}-5-hydroxy-4-oxo-4H-chromen-7-yl)oxy]-3,4,5-trihydroxyoxane-2-carboxylic acid
8-[5-(5,7-dihydroxy-4-oxo-4H-chromen-2-yl)-2-methoxyphenyl]-5,7-dihydroxy-2-(3-hydroxyphenyl)-4H-chromen-4-one = 6-[(2-{3-[5,7-dihydroxy-2-(3-hydroxyphenyl)-4-oxo-4H-chromen-8-yl]-4-methoxyphenyl}-7-hydroxy-4-oxo-4H-chromen-5-yl)oxy]-3,4,5-trihydroxyoxane-2-carboxylic acid
8-[5-(5,7-dihydroxy-4-oxo-4H-chromen-2-yl)-2-methoxyphenyl]-5,7-dihydroxy-2-(3-hydroxyphenyl)-4H-chromen-4-one = (3-{8-[5-(5,7-dihydroxy-4-oxo-4H-chromen-2-yl)-2-methoxyphenyl]-5,7-dihydroxy-4-oxo-4H-chromen-2-yl}phenyl)oxidanesulfonic acid
2-{9-hydroxy-2-oxo-2H,8H,9H-furo[2,3-h]chromen-8-yl}propan-2-yl 2-methylbut-2-enoate = 2-amino-4-({1-[(carboxymethyl)-C-hydroxycarbonimidoyl]-2-({4-[(2-{9-hydroxy-2-oxo-2H,8H,9H-furo[2,3-h]chromen-8-yl}propan-2-yl)oxy]-3-methyl-4-oxobutan-2-yl}sulfanyl)ethyl}-C-hydroxycarbonimidoyl)butanoic acid
1-hydroxy-2-(9-{[(2E)-2-methylbut-2-enoyl]oxy}-2-oxo-2H,8H,9H-furo[2,3-h]chromen-8-yl)propan-2-yl 2-methylbut-2-enoate = 3,4,5-trihydroxy-6-{2-[(2-methylbut-2-enoyl)oxy]-2-(9-{[(2E)-2-methylbut-2-enoyl]oxy}-2-oxo-2H,8H,9H-furo[2,3-h]chromen-8-yl)propoxy}oxane-2-carboxylic acid
1-hydroxy-2-(9-{[(2E)-2-methylbut-2-enoyl]oxy}-2-oxo-2H,8H,9H-furo[2,3-h]chromen-8-yl)propan-2-yl 2-methylbut-2-enoate = 2-amino-4-({1-[(carboxymethyl)-C-hydroxycarbonimidoyl]-2-[(4-{[1-hydroxy-2-(9-{[(2E)-2-methylbut-2-enoyl]oxy}-2-oxo-2H,8H,9H-furo[2,3-h]chromen-8-yl)propan-2-yl]oxy}-3-methyl-4-oxobutan-2-yl)sulfanyl]ethyl}-C-hydroxycarbonimidoyl)butanoic acid
1-hydroxy-2-(9-{[(2E)-2-methylbut-2-enoyl]oxy}-2-oxo-2H,8H,9H-furo[2,3-h]chromen-8-yl)propan-2-yl 2-methylbut-2-enoate = 2-amino-4-({1-[(carboxymethyl)-C-hydroxycarbonimidoyl]-2-({4-[(8-{1-hydroxy-2-[(2-methylbut-2-enoyl)oxy]propan-2-yl}-2-oxo-2H,8H,9H-furo[2,3-h]chromen-9-yl)oxy]-3-methyl-4-oxobutan-2-yl}sulfanyl)ethyl}-C-hydroxycarbonimidoyl)butanoic acid
1-hydroxy-2-(9-{[(2E)-2-methylbut-2-enoyl]oxy}-2-oxo-2H,8H,9H-furo[2,3-h]chromen-8-yl)propan-2-yl 2-methylbut-2-enoate = {2-[(2-methylbut-2-enoyl)oxy]-2-(9-{[(2E)-2-methylbut-2-enoyl]oxy}-2-oxo-2H,8H,9H-furo[2,3-h]chromen-8-yl)propoxy}sulfonic acid
1-hydroxy-2-{9-hydroxy-2-oxo-2H,8H,9H-furo[2,3-h]chromen-8-yl}propan-2-yl 2-methylbut-2-enoate = 3,4,5-trihydroxy-6-[(8-{1-hydroxy-2-[(2-methylbut-2-enoyl)oxy]propan-2-yl}-2-oxo-2H,8H,9H-furo[2,3-h]chromen-9-yl)oxy]oxane-2-carboxylic acid
1-hydroxy-2-{9-hydroxy-2-oxo-2H,8H,9H-furo[2,3-h]chromen-8-yl}propan-2-yl 2-methylbut-2-enoate = 2-amino-4-({1-[(carboxymethyl)-C-hydroxycarbonimidoyl]-2-({4-[(1-hydroxy-2-{9-hydroxy-2-oxo-2H,8H,9H-furo[2,3-h]chromen-8-yl}propan-2-yl)oxy]-3-methyl-4-oxobutan-2-yl}sulfanyl)ethyl}-C-hydroxycarbonimidoyl)butanoic acid
2-(2,4-dihydroxyphenyl)-5,7-dihydroxy-6-(4-hydroxy-3-methylbut-2-en-1-yl)-4H-chromen-4-one = 6-{[2-(2,4-dihydroxyphenyl)-5-hydroxy-6-(4-hydroxy-3-methylbut-2-en-1-yl)-4-oxo-4H-chromen-7-yl]oxy}-3,4,5-trihydroxyoxane-2-carboxylic acid
2-(2,4-dihydroxyphenyl)-5,7-dihydroxy-6-(4-hydroxy-3-methylbut-2-en-1-yl)-4H-chromen-4-one = 6-{[2-(2,4-dihydroxyphenyl)-7-hydroxy-6-(4-hydroxy-3-methylbut-2-en-1-yl)-4-oxo-4H-chromen-5-yl]oxy}-3,4,5-trihydroxyoxane-2-carboxylic acid
2-(2,4-dihydroxyphenyl)-5,7-dihydroxy-6-[(2E)-4-hydroxy-3-methylbut-2-en-1-yl]-4H-chromen-4-one = 6-{[2-(2,4-dihydroxyphenyl)-5-hydroxy-6-[(2E)-4-hydroxy-3-methylbut-2-en-1-yl]-4-oxo-4H-chromen-7-yl]oxy}-3,4,5-trihydroxyoxane-2-carboxylic acid
2-(2,4-dihydroxyphenyl)-5,7-dihydroxy-6-[(2E)-4-hydroxy-3-methylbut-2-en-1-yl]-4H-chromen-4-one = 6-(4-{5,7-dihydroxy-6-[(2E)-4-hydroxy-3-methylbut-2-en-1-yl]-4-oxo-4H-chromen-2-yl}-3-hydroxyphenoxy)-3,4,5-trihydroxyoxane-2-carboxylic acid
2-(2,4-dihydroxyphenyl)-5,7-dihydroxy-6-[(2E)-4-hydroxy-3-methylbut-2-en-1-yl]-4H-chromen-4-one = 6-(2-{5,7-dihydroxy-6-[(2E)-4-hydroxy-3-methylbut-2-en-1-yl]-4-oxo-4H-chromen-2-yl}-5-hydroxyphenoxy)-3,4,5-trihydroxyoxane-2-carboxylic acid
2-(2,4-dihydroxyphenyl)-5,7-dihydroxy-6-[(2E)-4-hydroxy-3-methylbut-2-en-1-yl]-4H-chromen-4-one = 6-{[2-(2,4-dihydroxyphenyl)-7-hydroxy-6-[(2E)-4-hydroxy-3-methylbut-2-en-1-yl]-4-oxo-4H-chromen-5-yl]oxy}-3,4,5-trihydroxyoxane-2-carboxylic acid
2-(2,4-dihydroxyphenyl)-6-[(3,3-dimethyloxiran-2-yl)methyl]-5,7-dihydroxy-4H-chromen-4-one = 6-{[2-(2,4-dihydroxyphenyl)-6-[(3,3-dimethyloxiran-2-yl)methyl]-5-hydroxy-4-oxo-4H-chromen-7-yl]oxy}-3,4,5-trihydroxyoxane-2-carboxylic acid
2-(2,4-dihydroxyphenyl)-6-[(3,3-dimethyloxiran-2-yl)methyl]-5,7-dihydroxy-4H-chromen-4-one = 6-{[2-(2,4-dihydroxyphenyl)-6-[(3,3-dimethyloxiran-2-yl)methyl]-7-hydroxy-4-oxo-4H-chromen-5-yl]oxy}-3,4,5-trihydroxyoxane-2-carboxylic acid
2-(2,4-dihydroxyphenyl)-5,7-dihydroxy-6-(3-methylbut-2-en-1-yl)-3,4-dihydro-2H-1-benzopyran-4-one = 6-{[2-(2,4-dihydroxyphenyl)-5-hydroxy-6-(3-methylbut-2-en-1-yl)-4-oxo-3,4-dihydro-2H-1-benzopyran-7-yl]oxy}-3,4,5-trihydroxyoxane-2-carboxylic acid
2-(2,4-dihydroxyphenyl)-5,7-dihydroxy-6-(3-methylbut-2-en-1-yl)-3,4-dihydro-2H-1-benzopyran-4-one = 6-{4-[5,7-dihydroxy-6-(3-methylbut-2-en-1-yl)-4-oxo-3,4-dihydro-2H-1-benzopyran-2-yl]-3-hydroxyphenoxy}-3,4,5-trihydroxyoxane-2-carboxylic acid
2-(2,4-dihydroxyphenyl)-5,7-dihydroxy-6-(3-methylbut-2-en-1-yl)-3,4-dihydro-2H-1-benzopyran-4-one = 6-{2-[5,7-dihydroxy-6-(3-methylbut-2-en-1-yl)-4-oxo-3,4-dihydro-2H-1-benzopyran-2-yl]-5-hydroxyphenoxy}-3,4,5-trihydroxyoxane-2-carboxylic acid
2-(2,4-dihydroxyphenyl)-5,7-dihydroxy-6-(3-methylbut-2-en-1-yl)-3,4-dihydro-2H-1-benzopyran-4-one = 6-{[2-(2,4-dihydroxyphenyl)-7-hydroxy-6-(3-methylbut-2-en-1-yl)-4-oxo-3,4-dihydro-2H-1-benzopyran-5-yl]oxy}-3,4,5-trihydroxyoxane-2-carboxylic acid
3-(2,4-dihydroxyphenyl)-1-[2,4,6-trihydroxy-3-(3-methylbut-2-en-1-yl)phenyl]prop-2-en-1-one = 3,4,5-trihydroxy-6-(3-hydroxy-4-{3-oxo-3-[2,4,6-trihydroxy-3-(3-methylbut-2-en-1-yl)phenyl]prop-1-en-1-yl}phenoxy)oxane-2-carboxylic acid
3-(2,4-dihydroxyphenyl)-1-[2,4,6-trihydroxy-3-(3-methylbut-2-en-1-yl)phenyl]prop-2-en-1-one = 3,4,5-trihydroxy-6-(5-hydroxy-2-{3-oxo-3-[2,4,6-trihydroxy-3-(3-methylbut-2-en-1-yl)phenyl]prop-1-en-1-yl}phenoxy)oxane-2-carboxylic acid
2-(2,4-dihydroxyphenyl)-5,7-dihydroxy-6-(4-hydroxy-3-methylbut-2-en-1-yl)-3,4-dihydro-2H-1-benzopyran-4-one = 6-{[2-(2,4-dihydroxyphenyl)-5-hydroxy-6-(4-hydroxy-3-methylbut-2-en-1-yl)-4-oxo-3,4-dihydro-2H-1-benzopyran-7-yl]oxy}-3,4,5-trihydroxyoxane-2-carboxylic acid
2-(2,4-dihydroxyphenyl)-5,7-dihydroxy-6-(4-hydroxy-3-methylbut-2-en-1-yl)-3,4-dihydro-2H-1-benzopyran-4-one = 6-{4-[5,7-dihydroxy-6-(4-hydroxy-3-methylbut-2-en-1-yl)-4-oxo-3,4-dihydro-2H-1-benzopyran-2-yl]-3-hydroxyphenoxy}-3,4,5-trihydroxyoxane-2-carboxylic acid
2-(2,4-dihydroxyphenyl)-5,7-dihydroxy-6-(4-hydroxy-3-methylbut-2-en-1-yl)-3,4-dihydro-2H-1-benzopyran-4-one = 6-{2-[5,7-dihydroxy-6-(4-hydroxy-3-methylbut-2-en-1-yl)-4-oxo-3,4-dihydro-2H-1-benzopyran-2-yl]-5-hydroxyphenoxy}-3,4,5-trihydroxyoxane-2-carboxylic acid
2-(2,4-dihydroxyphenyl)-5,7-dihydroxy-6-(4-hydroxy-3-methylbut-2-en-1-yl)-3,4-dihydro-2H-1-benzopyran-4-one = 6-{[2-(2,4-dihydroxyphenyl)-7-hydroxy-6-(4-hydroxy-3-methylbut-2-en-1-yl)-4-oxo-3,4-dihydro-2H-1-benzopyran-5-yl]oxy}-3,4,5-trihydroxyoxane-2-carboxylic acid
2-(2,4-dihydroxyphenyl)-5,7-dihydroxy-6-(4-hydroxy-3-methylbut-2-en-1-yl)-3,4-dihydro-2H-1-benzopyran-4-one = ({4-[2-(2,4-dihydroxyphenyl)-5,7-dihydroxy-4-oxo-3,4-dihydro-2H-1-benzopyran-6-yl]-2-methylbut-2-en-1-yl}oxy)sulfonic acid
3-(2,4-dihydroxyphenyl)-1-[2,4,6-trihydroxy-3-(4-hydroxy-3-methylbut-2-en-1-yl)phenyl]prop-2-en-1-one = 6-{4-[3-(2,4-dihydroxyphenyl)prop-2-enoyl]-3,5-dihydroxy-2-(4-hydroxy-3-methylbut-2-en-1-yl)phenoxy}-3,4,5-trihydroxyoxane-2-carboxylic acid
3-(2,4-dihydroxyphenyl)-1-[2,4,6-trihydroxy-3-(4-hydroxy-3-methylbut-2-en-1-yl)phenyl]prop-2-en-1-one = 3,4,5-trihydroxy-6-(3-hydroxy-4-{3-oxo-3-[2,4,6-trihydroxy-3-(4-hydroxy-3-methylbut-2-en-1-yl)phenyl]prop-1-en-1-yl}phenoxy)oxane-2-carboxylic acid
3-(2,4-dihydroxyphenyl)-1-[2,4,6-trihydroxy-3-(4-hydroxy-3-methylbut-2-en-1-yl)phenyl]prop-2-en-1-one = 3,4,5-trihydroxy-6-(5-hydroxy-2-{3-oxo-3-[2,4,6-trihydroxy-3-(4-hydroxy-3-methylbut-2-en-1-yl)phenyl]prop-1-en-1-yl}phenoxy)oxane-2-carboxylic acid
3-(2,4-dihydroxyphenyl)-1-[2,4,6-trihydroxy-3-(4-hydroxy-3-methylbut-2-en-1-yl)phenyl]prop-2-en-1-one = 6-{2-[3-(2,4-dihydroxyphenyl)prop-2-enoyl]-3,5-dihydroxy-4-(4-hydroxy-3-methylbut-2-en-1-yl)phenoxy}-3,4,5-trihydroxyoxane-2-carboxylic acid
3-(2,4-dihydroxyphenyl)-1-[2,4,6-trihydroxy-3-(4-hydroxy-3-methylbut-2-en-1-yl)phenyl]prop-2-en-1-one = 6-{2-[3-(2,4-dihydroxyphenyl)prop-2-enoyl]-3,5-dihydroxy-6-(4-hydroxy-3-methylbut-2-en-1-yl)phenoxy}-3,4,5-trihydroxyoxane-2-carboxylic acid
3-(2,4-dihydroxyphenyl)-1-[2,4,6-trihydroxy-3-(4-hydroxy-3-methylbut-2-en-1-yl)phenyl]propan-1-one = 6-{4-[3-(2,4-dihydroxyphenyl)propanoyl]-3,5-dihydroxy-2-(4-hydroxy-3-methylbut-2-en-1-yl)phenoxy}-3,4,5-trihydroxyoxane-2-carboxylic acid
3-(2,4-dihydroxyphenyl)-1-[2,4,6-trihydroxy-3-(4-hydroxy-3-methylbut-2-en-1-yl)phenyl]propan-1-one = 3,4,5-trihydroxy-6-(3-hydroxy-4-{3-oxo-3-[2,4,6-trihydroxy-3-(4-hydroxy-3-methylbut-2-en-1-yl)phenyl]propyl}phenoxy)oxane-2-carboxylic acid
3-(2,4-dihydroxyphenyl)-1-[2,4,6-trihydroxy-3-(4-hydroxy-3-methylbut-2-en-1-yl)phenyl]propan-1-one = 3,4,5-trihydroxy-6-(5-hydroxy-2-{3-oxo-3-[2,4,6-trihydroxy-3-(4-hydroxy-3-methylbut-2-en-1-yl)phenyl]propyl}phenoxy)oxane-2-carboxylic acid
3-(2,4-dihydroxyphenyl)-1-[2,4,6-trihydroxy-3-(4-hydroxy-3-methylbut-2-en-1-yl)phenyl]propan-1-one = 6-{2-[3-(2,4-dihydroxyphenyl)propanoyl]-3,5-dihydroxy-4-(4-hydroxy-3-methylbut-2-en-1-yl)phenoxy}-3,4,5-trihydroxyoxane-2-carboxylic acid
3-(2,4-dihydroxyphenyl)-1-[2,4,6-trihydroxy-3-(4-hydroxy-3-methylbut-2-en-1-yl)phenyl]propan-1-one = 6-{2-[3-(2,4-dihydroxyphenyl)propanoyl]-3,5-dihydroxy-6-(4-hydroxy-3-methylbut-2-en-1-yl)phenoxy}-3,4,5-trihydroxyoxane-2-carboxylic acid
2-(2,4-dihydroxyphenyl)-5,7-dihydroxy-6-[(2E)-4-hydroxy-3-methylbut-2-en-1-yl]-3,4-dihydro-2H-1-benzopyran-4-one = 6-{[2-(2,4-dihydroxyphenyl)-5-hydroxy-6-[(2E)-4-hydroxy-3-methylbut-2-en-1-yl]-4-oxo-3,4-dihydro-2H-1-benzopyran-7-yl]oxy}-3,4,5-trihydroxyoxane-2-carboxylic acid
2-(2,4-dihydroxyphenyl)-5,7-dihydroxy-6-[(2E)-4-hydroxy-3-methylbut-2-en-1-yl]-3,4-dihydro-2H-1-benzopyran-4-one = 6-(4-{5,7-dihydroxy-6-[(2E)-4-hydroxy-3-methylbut-2-en-1-yl]-4-oxo-3,4-dihydro-2H-1-benzopyran-2-yl}-3-hydroxyphenoxy)-3,4,5-trihydroxyoxane-2-carboxylic acid
2-(2,4-dihydroxyphenyl)-5,7-dihydroxy-6-[(2E)-4-hydroxy-3-methylbut-2-en-1-yl]-3,4-dihydro-2H-1-benzopyran-4-one = 6-(2-{5,7-dihydroxy-6-[(2E)-4-hydroxy-3-methylbut-2-en-1-yl]-4-oxo-3,4-dihydro-2H-1-benzopyran-2-yl}-5-hydroxyphenoxy)-3,4,5-trihydroxyoxane-2-carboxylic acid
2-(2,4-dihydroxyphenyl)-5,7-dihydroxy-6-[(2E)-4-hydroxy-3-methylbut-2-en-1-yl]-3,4-dihydro-2H-1-benzopyran-4-one = 6-{[2-(2,4-dihydroxyphenyl)-7-hydroxy-6-[(2E)-4-hydroxy-3-methylbut-2-en-1-yl]-4-oxo-3,4-dihydro-2H-1-benzopyran-5-yl]oxy}-3,4,5-trihydroxyoxane-2-carboxylic acid
2-(2,4-dihydroxyphenyl)-5,7-dihydroxy-6-[(2E)-4-hydroxy-3-methylbut-2-en-1-yl]-3,4-dihydro-2H-1-benzopyran-4-one = {[(2E)-4-[2-(2,4-dihydroxyphenyl)-5,7-dihydroxy-4-oxo-3,4-dihydro-2H-1-benzopyran-6-yl]-2-methylbut-2-en-1-yl]oxy}sulfonic acid
3-(2,4-dihydroxyphenyl)-1-{2,4,6-trihydroxy-3-[(2E)-4-hydroxy-3-methylbut-2-en-1-yl]phenyl}prop-2-en-1-one = 6-{4-[3-(2,4-dihydroxyphenyl)prop-2-enoyl]-3,5-dihydroxy-2-[(2E)-4-hydroxy-3-methylbut-2-en-1-yl]phenoxy}-3,4,5-trihydroxyoxane-2-carboxylic acid
3-(2,4-dihydroxyphenyl)-1-{2,4,6-trihydroxy-3-[(2E)-4-hydroxy-3-methylbut-2-en-1-yl]phenyl}prop-2-en-1-one = 3,4,5-trihydroxy-6-[3-hydroxy-4-(3-oxo-3-{2,4,6-trihydroxy-3-[(2E)-4-hydroxy-3-methylbut-2-en-1-yl]phenyl}prop-1-en-1-yl)phenoxy]oxane-2-carboxylic acid
3-(2,4-dihydroxyphenyl)-1-{2,4,6-trihydroxy-3-[(2E)-4-hydroxy-3-methylbut-2-en-1-yl]phenyl}prop-2-en-1-one = 3,4,5-trihydroxy-6-[5-hydroxy-2-(3-oxo-3-{2,4,6-trihydroxy-3-[(2E)-4-hydroxy-3-methylbut-2-en-1-yl]phenyl}prop-1-en-1-yl)phenoxy]oxane-2-carboxylic acid
3-(2,4-dihydroxyphenyl)-1-{2,4,6-trihydroxy-3-[(2E)-4-hydroxy-3-methylbut-2-en-1-yl]phenyl}prop-2-en-1-one = 6-{2-[3-(2,4-dihydroxyphenyl)prop-2-enoyl]-3,5-dihydroxy-4-[(2E)-4-hydroxy-3-methylbut-2-en-1-yl]phenoxy}-3,4,5-trihydroxyoxane-2-carboxylic acid
3-(2,4-dihydroxyphenyl)-1-{2,4,6-trihydroxy-3-[(2E)-4-hydroxy-3-methylbut-2-en-1-yl]phenyl}propan-1-one = 6-{4-[3-(2,4-dihydroxyphenyl)propanoyl]-3,5-dihydroxy-2-[(2E)-4-hydroxy-3-methylbut-2-en-1-yl]phenoxy}-3,4,5-trihydroxyoxane-2-carboxylic acid
3-(2,4-dihydroxyphenyl)-1-{2,4,6-trihydroxy-3-[(2E)-4-hydroxy-3-methylbut-2-en-1-yl]phenyl}propan-1-one = 3,4,5-trihydroxy-6-[3-hydroxy-4-(3-oxo-3-{2,4,6-trihydroxy-3-[(2E)-4-hydroxy-3-methylbut-2-en-1-yl]phenyl}propyl)phenoxy]oxane-2-carboxylic acid
3-(2,4-dihydroxyphenyl)-1-{2,4,6-trihydroxy-3-[(2E)-4-hydroxy-3-methylbut-2-en-1-yl]phenyl}propan-1-one = 3,4,5-trihydroxy-6-[5-hydroxy-2-(3-oxo-3-{2,4,6-trihydroxy-3-[(2E)-4-hydroxy-3-methylbut-2-en-1-yl]phenyl}propyl)phenoxy]oxane-2-carboxylic acid
3-(2,4-dihydroxyphenyl)-1-{2,4,6-trihydroxy-3-[(2E)-4-hydroxy-3-methylbut-2-en-1-yl]phenyl}propan-1-one = 6-{2-[3-(2,4-dihydroxyphenyl)propanoyl]-3,5-dihydroxy-4-[(2E)-4-hydroxy-3-methylbut-2-en-1-yl]phenoxy}-3,4,5-trihydroxyoxane-2-carboxylic acid
2-(2,4-dihydroxyphenyl)-6-[(3,3-dimethyloxiran-2-yl)methyl]-5,7-dihydroxy-3,4-dihydro-2H-1-benzopyran-4-one = 6-{[2-(2,4-dihydroxyphenyl)-6-[(3,3-dimethyloxiran-2-yl)methyl]-5-hydroxy-4-oxo-3,4-dihydro-2H-1-benzopyran-7-yl]oxy}-3,4,5-trihydroxyoxane-2-carboxylic acid
2-(2,4-dihydroxyphenyl)-6-[(3,3-dimethyloxiran-2-yl)methyl]-5,7-dihydroxy-3,4-dihydro-2H-1-benzopyran-4-one = 6-(4-{6-[(3,3-dimethyloxiran-2-yl)methyl]-5,7-dihydroxy-4-oxo-3,4-dihydro-2H-1-benzopyran-2-yl}-3-hydroxyphenoxy)-3,4,5-trihydroxyoxane-2-carboxylic acid
2-(2,4-dihydroxyphenyl)-6-[(3,3-dimethyloxiran-2-yl)methyl]-5,7-dihydroxy-3,4-dihydro-2H-1-benzopyran-4-one = 6-(2-{6-[(3,3-dimethyloxiran-2-yl)methyl]-5,7-dihydroxy-4-oxo-3,4-dihydro-2H-1-benzopyran-2-yl}-5-hydroxyphenoxy)-3,4,5-trihydroxyoxane-2-carboxylic acid